Reaction: Retinol-(cellular-retinol-binding-protein) + 1,2-Diheptanoyl-sn-glycero-3-phosphocholine <-> Retinyl heptanoate-(cellular-retinol-binding-protein) + 2-Heptanoyl-sn-glycero-3-phosphocholine (SABIO-RK)

Mus musculus: phosphatidylcholine---retinol O-acyltransferase (EC 2.3.1.135), RBP1 (P09455), Lrat (Q9JI60). Source: Impact of LCA- Associated E14L LRAT Mutation on Protein Stability and Retinoid Homeostasis (PMID 28758396).
  1,2-Diheptanoyl-sn-glycero-3-phosphocholine + Retinol-(cellular-retinol-binding-protein) => Retinyl heptanoate-(cellular-retinol-binding-protein) + 2-Heptanoyl-sn-glycero-3-phosphocholine; rate law Michaelis-Menten; recombinant; 30 °C; Vmax 7.5e-13 ± 6.667e-14 mol/s, concentration(1,2-Diheptanoyl-sn-glycero-3-phosphocholine) 0.0005 M, concentration(Retinol-(cellular-retinol-binding-protein)) 5e-07 to 3e-05 M, Km(Retinol-(cellular-retinol-binding-protein)) 4e-06 ± 1.3e-06 M
Mus musculus: phosphatidylcholine---retinol O-acyltransferase (EC 2.3.1.135), Lrat (Q9JI60), RBP1 (P09455). Source: Impact of LCA- Associated E14L LRAT Mutation on Protein Stability and Retinoid Homeostasis (PMID 28758396).
  Retinol-(cellular-retinol-binding-protein) + 1,2-Diheptanoyl-sn-glycero-3-phosphocholine => Retinyl heptanoate-(cellular-retinol-binding-protein) + 2-Heptanoyl-sn-glycero-3-phosphocholine
  1,2-Diheptanoyl-sn-glycero-3-phosphocholine + Retinol-(cellular-retinol-binding-protein) => Retinyl heptanoate-(cellular-retinol-binding-protein) + 2-Heptanoyl-sn-glycero-3-phosphocholine
  values for wildtype, 30.0 °C: Km(Retinol-(cellular-retinol-binding-protein)) 4e-06 M
  values for mutant E14L, 30.0 °C: Km(Retinol-(cellular-retinol-binding-protein)) 4.9e-06 M
  values for mutant del1-30, 30.0 °C: Km(Retinol-(cellular-retinol-binding-protein)) 5.6e-06 M